1,6-anhydro-N-acetylmuramate degradation: steps and enzymes across species

Class: Amino-sugar metabolism. Curated in 275 organisms.

Members:
- Anhydro-N-acetylmuramic acid kinase (EC 2.7.1.170), 259 proteins: 1,6-anhydro-N-acetyl-beta-muramate + ATP + H2O = N-acetyl-D-muramate 6-phosphate + ADP + H(+)
- N-acetylmuramic acid 6-phosphate etherase (EC 4.2.1.126), 89 proteins: N-acetyl-D-muramate 6-phosphate + H2O = N-acetyl-D-glucosamine 6-phosphate + (R)-lactate
- N-acetylmuramic acid 6-phosphate etherase 1 (EC 4.2.1.126), 2 proteins: N-acetyl-D-muramate 6-phosphate + H2O = N-acetyl-D-glucosamine 6-phosphate + (R)-lactate
- N-acetylmuramic acid 6-phosphate etherase 2 (EC 4.2.1.126), 2 proteins: N-acetyl-D-muramate 6-phosphate + H2O = N-acetyl-D-glucosamine 6-phosphate + (R)-lactate
- Anhydro-N-acetylmuramic acid kinase 1 (EC 2.7.1.170), 1 protein: 1,6-anhydro-N-acetyl-beta-muramate + ATP + H2O = N-acetyl-D-muramate 6-phosphate + ADP + H(+)
- Anhydro-N-acetylmuramic acid kinase 2 (EC 2.7.1.170), 1 protein: 1,6-anhydro-N-acetyl-beta-muramate + ATP + H2O = N-acetyl-D-muramate 6-phosphate + ADP + H(+)
